Acetamides
Homo sapiens, Comparative Toxicogenomics Database, MeSH D000081

Acetamides analog results in decreased activity of protein:
- GGPS1 (PMID 16787319)

Interactions in context:
- Acetamides analog binds to and results in decreased activity of AVPR1B protein (PMID 20719508)
- Acetamides analog binds to and results in increased activity of AVPR2 protein (PMID 19900813)
- Acetamides analog inhibits the reaction [SLC10A1 protein results in increased transport of Taurocholic Acid] (PMID 22641618)
